Causal activity model. Organism: Mus musculus.

1. signaling receptor activity, enabled by Pear1 [PMID 27614188]
   occurs in: plasma membrane [PMID 27614188]; platelet [PMID 27614188]
   part of: platelet aggregation [PMID 27614188]

2. activity of Pear1 [PMID 27614188]
   part of: phosphatidylinositol 3-kinase/protein kinase B signal transduction (occurs in platelet) [PMID 27614188]

Gene products: Pear1

Model: mouse-Pearl1